Operon: gcvTHP
Species: Escherichia coli K-12 MG1655
Database: RegulonDB 14.5
Location: 3046168-3050667, reverse strand
Promoter sequences: the transcription start is the capital letter

Genes in order:
1. gcvT (b2905): aminomethyltransferase
2. gcvH (b2904): glycine cleavage system H protein
3. gcvP (b2903): glycine decarboxylase

Transcription units:
- gcvP, from promoter gcvPp; ends at a mapped terminator. Weak evidence, PMID 16862137.
- gcvT, gcvH, gcvP, from promoter gcvTp (sigma70), start -105 from gcvT, sequence atgtgatgatcaattttaccttatggttaacagtctgtttcggtggtaagttcaggcaaaAgagaacgattgcgttgggga; activated by CRP-cyclic-AMP, FNR, GcvA, Lrp; repressed by GcvA, PurR-hypoxanthine; ends at a mapped terminator. Unrated evidence, PMID 8181752, 8375392, 31941083, 23824318.
